Candidate Homo sapiens genes, from OCR of the figure and alias matching: MAVS, TRAF3, TBK1, IRF3

Caption: A hypothetical model depicting the mechanisms used by SARS-CoV PLpro-TM to disrupt the STING-TRAF3-TBK1 complex required for activation of the IFN-β production pathway. (A) Viral infections are sensed by pattern-recognition receptors (PRRs), which in turn recognize pathogen-associated molecular patterns (PAMPs) and trigger antiviral responses. RIG-I identifies the 5′-3p RNA, and then interacts with MAVS to activate the IFN responses factor 3 (IRF3). In MAMs (mitochondrial-associated membranes), MAVS also interacts with STING that locates at the ER (endoplasmic reticulum), and induces the ubiquitination and dimerization of STING. The activated STING recruits TBK1 and IRF3 and contributes to the phosphorylation of IRF3 mediated by TBK1. STING recruits TBK1 and IKKε and forms the TBK1-IKKε complex via the association with TRAF3. The TBK1 complex induces the phosphorylation, dimerization, and nuclear translocation of IRF3. (B) When SARS-CoV invades the host, these processes are disrupted by SARS-CoV PLpro-TM. PLpro-TM disrupts activation of the IRF3 pathway induced by STING-TRAF3-TBK1 by blocking the assembly of the complex, and it deubiquitinates the signaling molecules RIG-I, TRAF3, STING, TBK1, and IRF3
Paper: SARS coronavirus papain-like protease inhibits the type I interferon signaling pathway through interaction with the STING-TRAF3-TBK1 complex. Xiaojuan Chen, et al. Protein Cell. 2014 May;5(5):369-381. PMC3996160, F6
Pathway figure: A hypothetical model depicting the mechanisms used by SARS-CoV PLpro-TM to disrupt the STING-TRAF3-TBK1 complex required for activation of the IFNB production pathway
